Neutrophil apoptosis
Neutrophil Apoptosis: Relevance to the Innate Immune Response and Inflammatory Disease. Sarah Fox, et al. J Innate Immun. 2010 Apr;2(3):216-227. PMC2956014, F2

Neutrophil apoptosis. Extrinsic apoptosis as typified by apoptotic pathway triggering by TNF-α or Fas ligand (TNF-α depicted). Extrinsic apoptosis proceeds via clustering and cleavage of procaspase-8. In neutrophils (and other type II apoptotic cells) it is linked to the intrinsic apoptotic (or mitochondrial) death pathway by cleavage of the pro-apoptotic bcl-2 homologue Bid. The intrinsic pathway is initiated when the tightly regulated balance of bcl-2 homologue proteins tips in favour of pro-apoptotic proteins such as Bim, Bad, Bax and Bak. Also shown is the antiapoptotic function of TNF-α which mediates production of survival proteins via NF-κB signalling. The key anti-apoptotic Bcl-2 homologue in neutrophils is Mcl-1 which is regulated by a number of signalling pathways (created using SABIOscience presentation tools).

Text mining of the figure suggests these Homo sapiens genes: TNF, TRADD, FADD, BID, BAX, MCL1, APAF1, ENDOG, XIAP, TRAF2
